Metabolism and Physiological Effects of Phenol (SMP0123255, PW124605)

Organism: Homo sapiens
Category: Metabolite Pathway / Metabolic

Summary:
Phenol is a phenolic compound that is formed through gut microbial metabolism from dietary tyrosine. After being transported into gut microbes, tyrosine undergoes a reaction with the enzyme tyrosine phenol-lyase to form phenol. Phenol that is produced from the gut microbes then enters systemic circulation. Phenol can get further metabolized in a liver hepatocyte to Phenyl sulphate and Phenyl glucuronide. However phenol itself is shown to be a major uremic toxin through high levels of retention. Phenol is shown to cause cardiovascular disease and enhance the production of reactive oxygen species and cause oxidative stress.

Genes in the diagram:
CDR20291_0805

Compounds and other labels in the diagram:
Ammonia; L-Tyrosine; Phenol; Protein; Pyruvate; Water